Pathway figure: Purinergic signaling elements are correlated with coagulation players in peripheral blood and leukocyte samples from COVID-19 patients
Paper: Purinergic signaling elements are correlated with coagulation players in peripheral blood and leukocyte samples from COVID-19 patients. Iago C. Schultz, et al. J Mol Med (Berl). 2022;100(4):569-584. PMC8799442, F1
Candidate Homo sapiens genes, from OCR of the figure and alias matching: PANX1, ADO, PIR, ADA, CD38, TRPM2
Candidate Mus musculus genes, from OCR of the figure and alias matching: Panx1, Ado, Pir, Ada, Cd38, Trpm2

Caption: Purinergic signaling comprises the canonical and non-canonical adenosinergic pathways. The canonical pathway is responsible for the production of the anti-inflammatory biomolecule adenosine (ADO) starting from the adenosine triphosphate (ATP) which is hydrolyzed to adenosine diphosphate (ADP) and adenosine monophosphate (AMP) by the ectoenzymes following the axis CD39/CD73. The non-canonical adenosinergic pathway has the same function of adenosine formation, although this alternative way uses the NAD+ which is metabolized by the axis CD38/CD203a/CD73. After the adenosine is formed, it can activate the P1 receptors or be metabolized by the adenosine deaminase (ADA) and originate the inosine
